Ortholog: cyclohexanecarboxylate-CoA ligase
KEGG ortholog K04116
Symbol: aliA
EC: 6.2.1.-

[Reactions catalysed]
  Cyclohexane-1-carboxylate + CoA + ATP <=> Cyclohexane-1-carbonyl-CoA + AMP + Diphosphate (R05620)

[Pathways]
  Benzoate degradation (map00362)
  Metabolic pathways (map01100)
  Microbial metabolism in diverse environments (map01120)

[Modules]
  Benzoate degradation, cyclohexanecarboxylic acid =>pimeloyl-CoA (M00540)

[References]
  Pelletier DA and Harwood CS. 2-Hydroxycyclohexanecarboxyl coenzyme A dehydrogenase, an enzyme characteristic of the anaerobic benzoate degradation pathway used by Rhodopseudomonas palustris. J Bacteriol 182:2753-60 (2000) doi:10.1128/JB.182.10.2753-2760.2000
  Hirakawa H et al. BadR and BadM Proteins Transcriptionally Regulate Two Operons Needed for Anaerobic Benzoate Degradation by Rhodopseudomonas palustris. Appl Environ Microbiol 81:4253-62 (2015) doi:10.1128/AEM.00377-15
